Protumor role of cGAS-STING pathway
The cGAS-STING pathway in cancer immunity: dual roles, therapeutic strategies, and clinical challenges. Beilei Yue, et al. Essays Biochem. 2025 Mar;69(2). PMC12204001, F3

In high CIN tumors, persistent cGAS-STING activation drives inflammation-driven carcinogenesis. STING activation in tumor cells promotes immune-suppressive cytokines production, such as IL-10 and TGF-β, inhibiting T and NK cell function while promoting Treg accumulation. It also triggers pro-inflammatory cytokines, such as IL-1β, TNF-α, and IL-6, supporting immune evasion and tumor proliferation. Additionally, aberrant activation up-regulates PD-L1 in tumors and PD-1 in T cells, enhancing immune escape and metastasis. STING activation promotes the proliferation of Breg and secreted inflammatory factors such as IL-35 and IL-10, further inhibiting NK cells. Chronic inflammation reprograms TAMs into the protumor M2 phenotype, fostering tumor growth and immune suppression. Fibroblasts deposit ECM components to form a barrier that impedes immune cell infiltration and supports immune evasion. To counteract these effects, strategies include combining STING agonists with immune checkpoint blockades (ICBs), using NSAIDs to reduce inflammation, reprogramming TAMs from M2 to M1 with CSF-1R inhibitors or anti-CD40 antibodies, and employing small-molecule inhibitors to regulate cGAS-STING activity. Nanoparticle or liposome-based STING agonist delivery can enhance tumor targeting and efficacy. Created with Figdraw. cGAS-STING, cyclic GMP-AMP synthase–stimulator of interferon genes; CIN, chromosomal instability; ECM, extracellular matrix; NSAIDs, non-steroidal anti-inflammatory drugs

Text mining of the figure suggests these Homo sapiens genes: CGAS, TBK1, IRF3
